Organism: Staphylococcus carnosus (strain TM300)

Member: Formate--tetrahydrofolate ligase, gene fhs (Sca_1337), UniProt B9DN77, EC 6.3.4.3
  (6S)-5,6,7,8-tetrahydrofolate + formate + ATP = (6R)-10-formyltetrahydrofolate + ADP + phosphate [RHEA:20221]
  Evidence for the pathway: by sequence model
Member: Bifunctional protein FolD, gene folD (Sca_0685), UniProt B9DQ45, EC 1.5.1.5, 3.5.4.9
  (6R)-5,10-methylene-5,6,7,8-tetrahydrofolate + NADP(+) = (6R)-5,10-methenyltetrahydrofolate + NADPH [RHEA:22812]
  (6R)-5,10-methenyltetrahydrofolate + H2O = (6R)-10-formyltetrahydrofolate + H(+) [RHEA:23700]
  Function: Catalyzes the oxidation of 5,10-methylenetetrahydrofolate to 5,10-methenyltetrahydrofolate and then the hydrolysis of 5,10-methenyltetrahydrofolate to 10-formyltetrahydrofolate.
  Evidence for the pathway: by sequence model
Member: Serine hydroxymethyltransferase, gene glyA (Sca_1616), UniProt B9DMF3, EC 2.1.2.1
  (6R)-5,10-methylene-5,6,7,8-tetrahydrofolate + glycine + H2O = (6S)-5,6,7,8-tetrahydrofolate + L-serine [RHEA:15481]
  Cofactors: pyridoxal 5'-phosphate
  Location: Cytoplasm
  Evidence for the pathway: by sequence model

Pathway: tetrahydrofolate interconversion (one-carbon metabolism) in Staphylococcus carnosus (strain TM300).
